Organism: Bifidobacterium longum (strain NCC 2705)

Sub-pathway: L-tryptophan from chorismate
Step 5 of 5: Tryptophan synthase alpha chain, gene trpA (BL0755), UniProt Q8G691, EC 4.2.1.20
  (1S,2R)-1-C-(indol-3-yl)glycerol 3-phosphate + L-serine = D-glyceraldehyde 3-phosphate + L-tryptophan + H2O [RHEA:10532]
  Function: The alpha subunit is responsible for the aldol cleavage of indoleglycerol phosphate to indole and glyceraldehyde 3-phosphate.
  Evidence for the pathway: by sequence model

Pathway: L-tryptophan biosynthesis (amino-acid biosynthesis) in Bifidobacterium longum (strain NCC 2705).
